Subunit: VPS52
Organism: Homo sapiens

Complexes listed under this subunit:
1. GARP complex: VPS53, VPS52, VPS54 [Compleat; PMID 12377769]
2. EARP complex: VPS53, VPS52, VPS50, VPS51 [CORUM, ComplexPortal; PMID 14755292, 25799061]
3. GARP complex: VPS53, VPS52, VPS54, VPS51 [CORUM, ComplexPortal; PMID 20685960, 14755292, 25799061]